Two signal transduction pathways for mating, morphogenesis, and virulence in U
Identification of a cAMP-dependent protein kinase catalytic subunit required for virulence and morphogenesis in Ustilago maydis. Franz Dürrenberger, et al. Proc Natl Acad Sci U S A. 1998 May 12;95(10):5684-5689. PMC20439, F6

Two signal transduction pathways for mating, morphogenesis, and virulence in U. maydis. The pheromone response pathway on the left shows pheromone (Mfa) binding to a receptor (Pra), activation of a postulated MAP kinase module via a heterotrimeric G protein, and activation of the transcription factor Prf1. This factor increases transcription of the b genes encoding homeodomain transcription factors (bW1, bE1, bW2, bE2; ref. ). The cAMP signal transduction pathway is shown on the right. The major PKA catalytic subunit Adr1 may phosphorylate potential target proteins or a proposed cAMP responsive transcription factor to influence target gene transcription. Dashed arrows indicate potential interconnections of the two pathways as described in Results and Discussion.
